Reaction: O2 + (3R)-3-Hydroxy-8'-apo-beta-carotenal <-> apo-8',15'-apo-Carotenedial + (3R)-3-Hydroxyretinal (SABIO-RK)

Synechocystis sp.: all-trans-8'-apo-beta-carotenal 15,15'-oxygenase (EC 1.13.11.75), sll1541 (P74334). Source: Retinal biosynthesis in Eubacteria: in vitro characterization of a novel carotenoid oxygenase from Synechocystis sp. PCC 6803 (PMID 15686550).
  - (3R)-3-Hydroxy-8'-apo-beta-carotenal + O2 => apo-8',15'-apo-Carotenedial + (3R)-3-Hydroxyretinal; rate law Michaelis-Menten; recombinant; pH 7, 27 °C; concentration(unknown compound) 0.25 mg/ml, concentration((3R)-3-Hydroxy-8'-apo-beta-carotenal) 0 to 9e-05 M, Vmax 1.183e-12 mol/s, Km((3R)-3-Hydroxy-8'-apo-beta-carotenal) 1.4e-06 M